IFNAR2 mutation
KEGG variant 3455v1, Homo sapiens
Type: Loss of function
Gene: IFNAR2  interferon alpha and beta receptor subunit 2

## Variations
- mutations; OmimVar: 602376

## Networks
- JAK-STAT signaling (nt06518)

## Diseases
- Disorders of innate immunity (H02525)

## References
- Passarelli C et al. IFNAR2 Deficiency Causing Dysregulation of NK Cell Functions and Presenting With Hemophagocytic Lymphohistiocytosis. Front Genet 11:937 (2020) PMID:33193576
